alpha-D-Gal-(1->3)-[alpha-L-Fuc-(1->2)]-beta-D-Gal-(1->4)-beta-D-GlcNAc-(1->3)-beta-D-Gal-(1->4)-beta-D-GlcNAc-(1->3)-beta-D-Gal-(1->4)-beta-D-Glc-(1<->1')-Cer (Homo sapiens): relations recorded in Recon X
The pairs below are inferred automatically from reactions and complexes. Any citations are for those, not for the pair itself.

alpha-D-Gal-(1->3)-[alpha-L-Fuc-(1->2)]-beta-D-Gal-(1->4)-beta-D-GlcNAc-(1->3)-beta-D-Gal-(1->4)-beta-D-GlcNAc-(1->3)-beta-D-Gal-(1->4)-beta-D-Glc-(1<->1')-Cer is produced from UDP-D-galactose(2-) [PMID 2121736, 11421346, 12198488]; alpha-L-Fuc-(1->2)-beta-D-Gal-(1->4)-beta-D-GlcNAc-(1->3)-beta-D-Gal-(1->4)-beta-D-GlcNAc-(1->3)-beta-D-Gal-(1->4)-beta-D-Glc-(1->1')-Cer [PMID 2121736, 11421346, 12198488].